homophytochelatin biosynthesis

Organisms with evidence: Lotus japonicus, Glycine max
Source: MetaCyc

Identifier: PWY-6841
Pathway class: Detoxification
Expected taxonomic range: Fabaceae
Expected taxonomic range: Fabaceae

Reaction steps:
1. a poly γ-glutamylcysteine-β-alanine + glutathione => a poly γ-glutamylcysteine-β-alanine + glycine (EC 2.3.2.-; RXN-12528)
   enzyme: homophytochelatin synthase [Lotus japonicus], encoded by PCS1 (Q2TSC7)
2. glutathione + homoglutathione => γ-Glu-Cys-γ-Glu-Cys-β-Ala + glycine (EC 2.3.2.-; RXN-12529)
   enzyme: homophytochelatin synthase [Glycine max], encoded by PCS1 (Q8SAG8); activated by Zn2+, Cd2+, Cu2+
   enzyme: homophytochelatin synthase [Lotus japonicus], encoded by PCS1 (Q2TSC7); activated by Fe3+, Zn2+, Cu2+, Cd2+

Genes (1): PCS1
